# ZNF335
Organism: Homo sapiens
Identifier: Q9H4Z2
Protein name: Zinc finger protein 335

Regulation collected from pathway and interaction resources:
ATM (Serine-protein kinase ATM) acts on ZNF335 [SPIKE; PMID 17525332]
Binding partners, no direction known: CCAR2 [IntAct, Lit-BM-17; PMID 19131338]

Intercellular roles and location: intracellular